SynGO synapse annotation of Wasl
Organism: Mus musculus
Type: Gene Ontology causal activity model
Rationale: Fig.7: "DOCK10 regulates spine formation via Cdc42-N-WASP and -PAK3 pathways" - "As shown previously, expression of N-WASPΔWA, a construct encoding N-WASP deleted of its C-terminal WA domain and thus unable to bind the Arp2/3 complex and G-actin (Supplemental Figure S4; Wegner et al., 2008 blue right-pointing triangle), or expression of this domain alone (N-WASP WA) affected the number of spines in cultured hippocampal neurons (Figure 7C). Expression of a kinase-dead form of PAK3 (PAK3 KD; Supplemental Figure S4) also affected spine number (Figure 7C). Strikingly, coexpression of DOCK10 with either N-WASPΔWA or N-WASP WA or PAK3 KD impaired DOCK10's effect on spine formation (Figure 7C).". Experimental description: - "Male and female Pcp2-GFP or wild-type C57BL/6 mice (Jackson Laboratories, Bar Harbor, ME) and Swiss mice (Janvier Labs, St. Berthevin, France) used for organotypic cultures and for primary cultures of hippocampal neurons were housed at the animal house facility of the Institut de Génétique Moléculaire de Montpellier (Montpellier, France) or of the Integrati..."
Gene products: Wasl

Annotated activities:
1. activity of Wasl [PMID 25851601]
   part of: regulation of postsynapse organization (occurs in glutamatergic synapse (part of hippocampal formation)) [PMID 25851601]